Inhibition of proteasome inhibitor (PI) and PI3K/AKT/mTOR pathway results in synergistic cellular death
The Landscape of Signaling Pathways and Proteasome Inhibitors Combinations in Multiple Myeloma. Tina Paradzik, et al. Cancers (Basel). 2021 Mar;13(6):1235. PMC8000754, Figure 2

Inhibition of proteasome inhibitor (PI) and PI3K/AKT/mTOR pathway results in synergistic cellular death. The PI3K/AKT/mTOR pathway is a central signaling hub in eukaryotic cells and it is connected to the ubiquitin–proteasome system (UPS) by balancing amino acid homeostasis (amino acid pool). Intensive feedback loops between mTORC1, mTORC2, and AKT pose a challenge to the successful inhibition of this pathway. Rapalogs target the mTORC1 complex; the mTORC1/mTORC2 dual inhibitor pp242 (torkinib) is more effective in combination with PI. The PI3K inhibitors copanlisib and TGR-1202 demonstrated synergistic cytotoxicity with PI. Several AKT inhibitors (perifosine, TAS-117, nelfinavir, montelukast) were found to synergize with (PI) by affecting endoplasmic reticulum (ER) stress, ERK, or c-Myc.
